Organism: Mus musculus

Ligands in cell-cell communication lists:
Calm1 (Calmodulin-1): listed by Cain 2020, OmniPath ligrecextra; PMID 32196115
Calm2 (Calmodulin-2): listed by Cain 2020
Calm3 (Calmodulin-3): listed by Cain 2020

Receptor: Aqp6
Protein name: Aquaporin-6